EC 6.2.1.55: E1 SAMP-activating enzyme (BRENDA)

Humbard, M.A.; Miranda, H.V.; Lim, J.M.; Krause, D.J.; Pritz, J.R.; Zhou, G.; Chen, S.; Wells, L.; Maupin-Furlow, J.A. Ubiquitin-like small archaeal modifier proteins (SAMPs) in Haloferax volcanii (2010), Nature, 463, 54-60.
Organisms: Haloferax volcanii, Haloferax volcanii DSM 3757
Protein: ubaA (D4GSF3) [Haloferax volcanii, Haloferax volcanii DSM 3757]
Substrates and products: ATP + [SAMP1]-Gly-Gly + [protein]-L-lysine -> AMP + diphosphate + N6-[[SAMP1]-Gly-Gly]-[[protein]-L-lysine] (Haloferax volcanii forms differential SAMP-conjugates in the presence of only a single E1 and in the absence of any apparent E2 or E3 homologues suggesting a streamlined ubiquitin-like system for protein conjugation) [Haloferax volcanii, Haloferax volcanii DSM 3757]; ATP + [SAMP2]-Gly-Gly + [protein]-L-lysine -> AMP + diphosphate + N6-[[SAMP2]-Gly-Gly]-[[protein]-L-lysine] (Haloferax volcanii forms differential SAMP-conjugates in the presence of only a single E1 and in the absence of any apparent E2 or E3 homologues suggesting a streamlined ubiquitin-like system for protein conjugation) [Haloferax volcanii, Haloferax volcanii DSM 3757]
Names used: HVO_0558 (locus name) [Haloferax volcanii]; UbaA (ubiquitin-activating E1 enzyme homolog of archaea) [Haloferax volcanii]

Chavarria, N.E.; Hwang, S.; Cao, S.; Fu, X.; Holman, M.; Elbanna, D.; Rodriguez, S.; Arrington, D.; Englert, M.; Uthandi, S.; Söll, D.; Maupin-Furlow, J.A. Archaeal Tuc1/Ncs6 homolog required for wobble uridine tRNA thiolation is associated with ubiquitin-proteasome, translation, and RNA processing system homologs (2014), PLoS One, 9, e99104.
Organisms: Haloferax volcanii, Haloferax volcanii DSM 3757
Protein: ubaA (D4GSF3) [Haloferax volcanii, Haloferax volcanii DSM 3757]
Substrates and products: ATP + [SAMP2]-Gly-Gly + [NcsA protein]-L-lysine -> AMP + diphosphate + N6-[[SAMP2]-Gly-Gly]-[[NcsA protein]-L-lysine] (NcsA is an archaeal homolog of the cytoplasmic tRNA 2-thiolation protein 1 (Tuc1/Ncs6). NcsA is essential for growth at high temperature and required for formation of thiolated tRNALys UUU. NcsA is modified at Lys204 by isopeptide linkage to polymeric chains of the ubiquitin-fold protein SAMP2) [Haloferax volcanii, Haloferax volcanii DSM 3757]
Names used: HVO_0558 (locus name) [Haloferax volcanii]; UbaA (ubiquitin-activating E1 enzyme homolog of archaea) [Haloferax volcanii]

Miranda, H.V.; Nembhard, N.; Su, D.; Hepowit, N.; Krause, D.J.; Pritz, J.R.; Phillips, C.; Söll, D.; Maupin-Furlow, J.A. E1- and ubiquitin-like proteins provide a direct link between protein conjugation and sulfur transfer in archaea (2011), Proc. Natl. Acad. Sci. USA, 108, 4417-4422.
Organisms: Haloferax volcanii, Haloferax volcanii DSM 3757
Protein: ubaA (D4GSF3) [Haloferax volcanii, Haloferax volcanii DSM 3757]
Reaction and mechanism: ATP + [SAMP]-Gly-Gly + [E1 SAMP-activating enzyme]-L-cysteine = S-[[SAMP]-Gly-Gly]-[[E1 SAMP-activating enzyme]-L-cysteine] + AMP + diphosphate (overall reaction) [Haloferax volcanii]; ATP + [SAMP]-Gly-Gly = diphosphate + [SAMP]-Gly-Gly-AMP ((1a)) [Haloferax volcanii]; [SAMP]-Gly-Gly-AMP + [E1 SAMP-activating enzyme]-L-cysteine = S-[[SAMP]-Gly-Gly]-[[E1 SAMP-activating enzyme]-L-cysteine] + AMP ((1b)) [Haloferax volcanii]
Natural substrates and products: ATP + [SAMP1]-Gly-Gly + [protein]-L-lysine -> AMP + diphosphate + N6-[[SAMP1]-Gly-Gly]-[[protein]-L-lysine] (the enzyme is required for the formation of both SAMP1- and SAMP2-protein conjugates) [Haloferax volcanii, Haloferax volcanii DSM 3757]; ATP + [SAMP2]-Gly-Gly + [protein]-L-lysine -> AMP + diphosphate + N6-[[SAMP2]-Gly-Gly]-[[protein]-L-lysine] (the enzyme is required for the formation of both SAMP1- and SAMP2-protein conjugates) [Haloferax volcanii, Haloferax volcanii DSM 3757]
Substrates and products: ATP + [SAMP1]-Gly-Gly + [protein]-L-lysine -> AMP + diphosphate + N6-[[SAMP1]-Gly-Gly]-[[protein]-L-lysine] (working model for archaea in which the E1-like UbaA and ubiquitin-like SAMP proteins function in both protein conjugation and sulfur transfer. In this model, UbaA catalyzes the adenylation of the C-terminal glycine of the SAMPs for their activation in protein conjugation. This adenylation would also activate SAMP1 and SAMP2 for their acceptance of sulfur as a C-terminal thiocarboxylate to serve as a sulfur carrier in MoCo biosynthesis and tRNA thiolation, respectively. During protein conjugation, a thioester intermediate is suggested to be formed between the active site Cys188 of UbaA and the C-terminal carboxyl group of the SAMPs. This prediction is based on: (i) the requirement of UbaA Cys188 for protein-conjugate formation, (ii) the conservation of UbaA Cys188 with the active site cysteine of E1-type enzymes known to form an E1-Ub thioester, and (iii) the detection of isopeptide (and not persulfide) bonds between the C-terminal carboxyl group of SAMP2 and the epsilon-amino group of lysine residues of target proteins. However, further studies are needed to demonstrate this intermediate. It is not clear whether UbaA forms a covalent intermediate with the SAMPs after their adenylation in the sulfur transfer pathways and what provides the activated source of sulfur for this putative thiocarboxylation reaction) [Haloferax volcanii, Haloferax volcanii DSM 3757]; ATP + [SAMP2]-Gly-Gly + [protein]-L-lysine -> AMP + diphosphate + N6-[[SAMP2]-Gly-Gly]-[[protein]-L-lysine] (working model for archaea in which the E1-like UbaA and ubiquitin-like SAMP proteins function in both protein conjugation and sulfur transfer. In this model, UbaA catalyzes the adenylation of the C-terminal glycine of the SAMPs for their activation in protein conjugation. This adenylation would also activate SAMP1 and SAMP2 for their acceptance of sulfur as a C-terminal thiocarboxylate to serve as a sulfur carrier in MoCo biosynthesis and tRNA thiolation, respectively. During protein conjugation, a thioester intermediate is suggested to be formed between the active site Cys188 of UbaA and the C-terminal carboxyl group of the SAMPs. This prediction is based on: (i) the requirement of UbaA Cys188 for protein-conjugate formation, (ii) the conservation of UbaA Cys188 with the active site cysteine of E1-type enzymes known to form an E1-Ub thioester, and (iii) the detection of isopeptide (and not persulfide) bonds between the C-terminal carboxyl group of SAMP2 and the epsilon-amino group of lysine residues of target proteins. However, further studies are needed to demonstrate this intermediate. It is not clear whether UbaA forms a covalent intermediate with the SAMPs after their adenylation in the sulfur transfer pathways and what provides the activated source of sulfur for this putative thiocarboxylation reaction) [Haloferax volcanii, Haloferax volcanii DSM 3757]
Function: malfunction (the ubaA mutant is deficient in SAMPylation with unconjugated Flag-SAMP1 and Flag-SAMP2 proteins. The ubaA knockout is complemented by providing a wild-type copy, but not a C188S variant of ubaA in trans. The ubaA mutant is retarded in growth at 50°C) [Haloferax volcanii]; physiological function (the enzyme is required for the formation of both SAMP1- and SAMP2-protein conjugates. The enzyme can activate multiple ubiquitin-like proteins (SAMP1 and SAMP2) for protein conjugation as well as for sulfur transfer. In sulfur transfer, SAMP1 and SAMP2 appear specific for MoCo biosynthesis and the thiolation of tRNA, respectively) [Haloferax volcanii]
Variants: C188S (the gene encoding UbaA C188S does not complement the ubaA knockout, revealing that Cys188 is likely to be important for the catalytic function of UbaA) [Haloferax volcanii]
Names used: HVO_0558 (locus name) [Haloferax volcanii]; UbaA (ubiquitin-activating E1 enzyme homolog of archaea) [Haloferax volcanii]

Hepowit, N.; de Vera, I.; Cao, S.; Fu, X.; Wu, Y.; Uthandi, S.; Chavarria, N.; Englert, M.; Su, D.; Sӧll, D.; Kojetin, D.; Maupin-Furlow, J. Mechanistic insight into protein modification and sulfur mobilization activities of noncanonical E1 and associated ubiquitin-like proteins of archaea (2016), FEBS J., 183, 3567-3586 .
Organisms: Haloferax volcanii, Haloferax volcanii ATCC 29605 / DSM 3757 / JCM 8879 / NBRC 14742 / NCIMB 2012 / VKM B-1768 / DS2
Protein: ubaA (D4GSF3) [Haloferax volcanii, Haloferax volcanii ATCC 29605 / DSM 3757 / JCM 8879 / NBRC 14742 / NCIMB 2012 / VKM B-1768 / DS2]
Natural substrates and products: ATP + [SAMP1]-Gly-Gly + [UbaA]-L-cysteine -> AMP + diphosphate + N6-[[SAMP1]-Gly-Gly]-[[UbaA]-L-cysteine] [Haloferax volcanii, Haloferax volcanii ATCC 29605 / DSM 3757 / JCM 8879 / NBRC 14742 / NCIMB 2012 / VKM B-1768 / DS2]; ATP + [SAMP2]-Gly-Gly + [UbaA]-L-cysteine -> AMP + diphosphate + N6-[[SAMP2]-Gly-Gly]-[[UbaA]-L-cysteine] [Haloferax volcanii, Haloferax volcanii ATCC 29605 / DSM 3757 / JCM 8879 / NBRC 14742 / NCIMB 2012 / VKM B-1768 / DS2]; ATP + [SAMP3]-Gly-Gly + [UbaA]-L-cysteine -> AMP + diphosphate + N6-[[SAMP3]-Gly-Gly]-[[UbaA]-L-cysteine] [Haloferax volcanii, Haloferax volcanii ATCC 29605 / DSM 3757 / JCM 8879 / NBRC 14742 / NCIMB 2012 / VKM B-1768 / DS2]
Substrates and products: ATP hydrolysis triggers the formation of thioester and peptide bonds within the Ubl:E1-like complex. Structure-function relationships of the archaeal UbaA/SAMPs, overview. UbaA binds the nucleotide ligands AMP-PNP, ATP and ADP but not AMP, CTP, GTP, UTP, and TTP. Diphosphate is released when UbaA is incubated with SAMPs and ATP, but not with the other nucleoside triphosphates [Haloferax volcanii, Haloferax volcanii ATCC 29605 / DSM 3757 / JCM 8879 / NBRC 14742 / NCIMB 2012 / VKM B-1768 / DS2]
Cofactors: ATP (ATP hydrolysis triggers the formation of thioester and peptide bonds within the Ubl:E1-like complex, docking of ATP) [Haloferax volcanii]
Metals and ions: Mg2+ (required) [Haloferax volcanii]
KM: kinetics and thermodynamics of the enzyme with wild-type and mutant SAMP substrates, overview [Haloferax volcanii]
Function: evolution (ancestral relatives of Ub/E1 are identified that mobilize sulfur to form sulfur-containing biomolecules (e.g. thiamine, molybdopterin (MPT), thiolated tRNA, thiol-functionalized siderophores, and 2-thiosugars). In bacteria, these E1-like enzymes adenylate and activate the C-terminus of the Ub-like (Ubl) protein by hydrolyzing ATP and releasing diphosphate. Comparison of E1/MoeB/ThiF superfamily proteins. UbaA contains no rhodaneses (RHD) domain) [Haloferax volcanii]; key residues within the adenylation domain of UbaA are needed to bind ATP, discovery of residues that are specifically needed to catalyze the downstream reactions of sulfur mobilization and/or Ubl protein modification, overview. The enzyme has an active site cysteine residue, Cys188, that is critical for the sulfurtransferase activity, but not needed to form the thiol-intermediate or Ubl-bonds, also residue K159 is not required for ubiquitin-like bond formation. Residues C171 and C245 of the Cys tetrade and residues K87 and D131 are all required for all enzyme activities, while C174 and C248 are not essential, Residue C265 is needed for the thiolation of wobble uridine tRNA. Residue R74 is not critical for the sulfurtransferase activity, but needed to form Ubl-bonds. Residue N71 is required for thiolation of tRNA, sulfurtransferase, and Ubl bond formation activities. Residues K87 and K157 are autosampylated [Haloferax volcanii]; physiological function (in bacteria, these E1-like enzymes adenylate and activate the C-terminus of the Ub-like (Ubl) protein by hydrolyzing ATP and releasing diphosphate. Protein modification and sulfur mobilization activities of noncanonical E1 and associated ubiquitin-like (Ubl) proteins of archaea, overview. Enzyme UbaA is autoregulated by Ubl-protein modification and structurally flexible to allow Ubl-adenylate, Ubl-E1 thioester and persulfide(s) intermediates to form in the absence of a canonical E1 active site cysteine. Autosampylation of K87 and K157 likely regulates UbaA function) [Haloferax volcanii]
Post-translational modification: UbaA is ubiquitin-like-automodified at lysine residues required for early (ATP binding) and late (sulfur mobilization) stages of enzyme activity revealing multiple layers of autoregulation. Cysteine residues, distinct from the canonical E1 active site cysteine, are found important in UbaA function supporting a model that this non-canonical E1 is structurally flexible in its active site to allow Ubl-adenylate, Ubl-E1-like thioester and cysteine persulfide(s) intermediates to form. Thermodynamics of Ubl protein binding, thioester intermediate, regulation by auto-modification, and amino acid residues important for catalytic function, overview. UbaA is autosampylated, autosampylation of K87 and K157 likely regulates UbaA function [Haloferax volcanii]
Thermal stability: ATP and its non-hydrolyzable analogue AMP-PNP have the greatest influence on the Tm of UbaA (with an increase of 8.2°C and 7.4°C, respectively). ADP also increases the Tm of UbaA (by 4.4°C), whereas AMP, CTP, GTP, UTP, and TTP have no detectable effect in these assays [Haloferax volcanii]
Names used: E1-like enzyme [Haloferax volcanii]; non-canonical E1 [Haloferax volcanii]; noncanonical E1 [Haloferax volcanii]; noncanonical E1-like enzyme [Haloferax volcanii]; UbaA [Haloferax volcanii]

Miranda, H.; Antelmann, H.; Hepowit, N.; Chavarria, N.; Krause, D.; Pritz, J.; Bäsell, K.; Becher, D.; Humbard, M.; Brocchieri, L.; Maupin-Furlow, J. Archaeal ubiquitin-like SAMP3 is isopeptide-linked to proteins via a UbaA-dependent mechanism (2014), Mol. Cell. Proteomics, 13, 220-239 .
Organisms: Haloferax volcanii, Haloferax volcanii ATCC 29605 / DSM 3757 / JCM 8879 / NBRC 14742 / NCIMB 2012 / VKM B-1768 / DS2
Protein: ubaA (D4GSF3) [Haloferax volcanii, Haloferax volcanii ATCC 29605 / DSM 3757 / JCM 8879 / NBRC 14742 / NCIMB 2012 / VKM B-1768 / DS2]
Natural substrates and products: ATP + [SAMP3]-Gly-Gly + [protein]-L-lysine <=> AMP + diphosphate + N6-[[SAMP3]-Gly-Gly]-[[protein]-L-lysine] [Haloferax volcanii, Haloferax volcanii ATCC 29605 / DSM 3757 / JCM 8879 / NBRC 14742 / NCIMB 2012 / VKM B-1768 / DS2]; the molybdopterin (MPT) synthase large subunit homologue MoaE is samp3ylated at conserved active site lysine residues determined by MS/MS analysis, immunoprecipitation, and tandem affinity purifications. Samp3ylation is covalent and reversible and controls the activity of enzymes such as MPT synthase [Haloferax volcanii, Haloferax volcanii ATCC 29605 / DSM 3757 / JCM 8879 / NBRC 14742 / NCIMB 2012 / VKM B-1768 / DS2]
Substrates and products: ATP + [SAMP3]-Gly-Gly + [protein]-L-lysine <=> AMP + diphosphate + N6-[[SAMP3]-Gly-Gly]-[[protein]-L-lysine] (SAMP3 from Haloferax volcanii strain H26) [Haloferax volcanii, Haloferax volcanii ATCC 29605 / DSM 3757 / JCM 8879 / NBRC 14742 / NCIMB 2012 / VKM B-1768 / DS2]; phylogenetic and sequence analysis and comparison of SAMP3 substrate, overview [Haloferax volcanii, Haloferax volcanii ATCC 29605 / DSM 3757 / JCM 8879 / NBRC 14742 / NCIMB 2012 / VKM B-1768 / DS2]
Cofactors: ATP [Haloferax volcanii]
Metals and ions: Mg2+ (required) [Haloferax volcanii]
Activators (+): DMSO (levels of samp3ylated proteins and samp3 transcripts are increased by the addition of dimethyl sulfoxide to aerobically growing cells) [Haloferax volcanii]
Function: physiological function (the novel small archaeal modifier protein (SAMP3) with a beta-grasp fold and C-terminal diglycine motif characteristic of ubiquitin is functional in protein conjugation in Haloferax volcanii. Archaeal ubiquitin-like SAMP3 is isopeptide-linked to proteins via a UbaA-dependent mechanism. SAMP3 conjugates are dependent on the ubiquitin-activating E1 enzyme homologue of archaea (UbaA) for synthesis and are cleaved by the JAMM/MPN+ domain metalloprotease HvJAMM1. Samp3ylation is covalent and reversible and controls the activity of enzymes such as MPT synthase. Sampylation of MPT synthase may govern the levels of molybdenum cofactor available and thus facilitate the scavenging of oxygen prior to the transition to respiration with molybdenum-cofactor-containing terminal reductases that use alternative electron acceptors such as dimethyl sulfoxide) [Haloferax volcanii]
Names used: E1 enzyme homologue [Haloferax volcanii]; UbaA [Haloferax volcanii]

Dantuluri, S.; Wu, Y.; Hepowit, N.L.; Chen, H.; Chen, S.; Maupin-Furlow, J.A. Proteome targets of ubiquitin-like samp1ylation are associated with sulfur metabolism and oxidative stress in Haloferax volcanii (2016), Proteomics, 16, 1100-1110 .
Organisms: Haloferax volcanii, Haloferax volcanii ATCC 29605 / DSM 3757 / JCM 8879 / NBRC 14742 / NCIMB 2012 / VKM B-1768 / DS2, Haloferax volcanii YW1001
Protein: ubaA (D4GSF3) [Haloferax volcanii, Haloferax volcanii ATCC 29605 / DSM 3757 / JCM 8879 / NBRC 14742 / NCIMB 2012 / VKM B-1768 / DS2]
Natural substrates and products: ATP + [SAMP1]-Gly-Gly + [protein]-L-lysine -> AMP + diphosphate + N6-[[SAMP1]-Gly-Gly]-[[protein]-L-lysine] [Haloferax volcanii, Haloferax volcanii YW1001, Haloferax volcanii ATCC 29605 / DSM 3757 / JCM 8879 / NBRC 14742 / NCIMB 2012 / VKM B-1768 / DS2]; ATP + [SAMP1]-Gly-Gly + [UbaA]-L-cysteine -> AMP + diphosphate + N6-[[SAMP1]-Gly-Gly]-[[UbaA]-L-cysteine] [Haloferax volcanii, Haloferax volcanii YW1001, Haloferax volcanii ATCC 29605 / DSM 3757 / JCM 8879 / NBRC 14742 / NCIMB 2012 / VKM B-1768 / DS2]; ATP + [SAMP3]-Gly-Gly + [protein]-L-lysine -> AMP + diphosphate + N6-[[SAMP3]-Gly-Gly]-[[protein]-L-lysine] [Haloferax volcanii, Haloferax volcanii YW1001, Haloferax volcanii ATCC 29605 / DSM 3757 / JCM 8879 / NBRC 14742 / NCIMB 2012 / VKM B-1768 / DS2]; many of the sampylated proteins that are identified (from cells grown aerobically on DMSO) are homologues of sulfur metabolism, oxidative stress, and/or autoregulation. Proteins found multiply modified by sampylation are examples of this association including the E1-like UbaA, the ubiquitin-like SAMP3 (related to SAMP1), the large subunit of MPT synthase (MoaE), and a methionine sulfoxide-S-reductase homologue (MsrA) [Haloferax volcanii, Haloferax volcanii YW1001, Haloferax volcanii ATCC 29605 / DSM 3757 / JCM 8879 / NBRC 14742 / NCIMB 2012 / VKM B-1768 / DS2]
Substrates and products: ATP + [SAMP3]-Gly-Gly + [UbaA]-L-cysteine -> AMP + diphosphate + N6-[[SAMP3]-Gly-Gly]-[[UbaA]-L-cysteine] [Haloferax volcanii]; the SAMP1 S85R variant is found functional in sulfur mobilization and isopeptide linkage. Addition of DMSO to the culture medium increased the diversity of SAMP1 S85R conjugates in a banding pattern that is comparable to wild-type but distinct from SAMP1 S85K. Of the SAMPs encoded on the genome of Haloferax volcanii, only SAMP2 has a native (R/K) preceding the C-terminal di-Gly motif [Haloferax volcanii, Haloferax volcanii YW1001, Haloferax volcanii ATCC 29605 / DSM 3757 / JCM 8879 / NBRC 14742 / NCIMB 2012 / VKM B-1768 / DS2]
Cofactors: ATP [Haloferax volcanii]
Metals and ions: Mg2+ (required) [Haloferax volcanii]
Function: the crystal structure of SAMP1, PDB ID 3PO0, is docked to the three-dimensional model of UbaA using the Escherichia coli MoaD-MoeB complex as a template, PDB ID 1JW9. Enzyme UbaA dimeric complex structure modeling, and ab initio modeling of the remaining 25 residues of UbaA, which include the highly disordered N- and C-termini [Haloferax volcanii]; physiological function (the archaeon Haloferax volcanii uses SAMP1 as a protein modifier to regulate and orchestrate cellular functions. SAMP1 is ligated to proteins by transfer via SAMP-activating E1 enzyme UbaA, i.e. samp1ylation. SAMP1 is a ubiquitin-like protein modifier that is relatively specific in tagging its protein partners as well as proteins associated with oxidative stress response. SAMP1 modifies a relatively small number of protein targets. SAMPs are activated (adenylated) in an ATP-dependent manner by the E1-like UbaA/ELSA and liberated from SAMP conjugates by the action of the JAMM/MPN+ Zn2+-metalloprotease HvJAMM1. SAMP1 conjugation is speculated to regulate the catalytic activity of MPT synthase, the conserved K240 and K247 residues of MoaE, the large subunit of MPT synthase, are found to be covalently attached to C-terminus of SAMP1) [Haloferax volcanii]
Post-translational modification: many of the sampylated proteins that are identified are homologues of sulfur metabolism, oxidative stress, and/or autoregulation. Proteins found multiply modified by sampylation are examples of this association including the E1-like UbaA, the ubiquitin-like SAMP3 (related to SAMP1), the large subunit of MPT synthase (MoaE), and a methionine sulfoxide-S-reductase homologue (MsrA) [Haloferax volcanii]
Variants: construction of a mutant strain HM1052, a DELTAubaA E1-like mutant [Haloferax volcanii]
Names used: E1-like UbaA [Haloferax volcanii]; SAMP-activating E1 enzyme [Haloferax volcanii]; UbaA [Haloferax volcanii]